Caption: Reaction pathway for the one-pot organocatalytic synthesis of 2-cyclohexenone derivatives. The catalyst for the first step is shown in .
Paper: A Green Chemistry Approach to Asymmetric Catalysis: Solvent-Free and Highly Concentrated Reactions. Patrick J. Walsh, et al. Chem Rev. ;107(6):2503-2545. PMC2525622, F52
Pathway figure: Reaction pathway for the one-pot organocatalytic synthesis of 2-cyclohexenone derivatives
